Pathway figure: Transcriptomic insights into the molecular mechanism of wheat response to stripe rust fungus
Paper: Transcriptomic insights into the molecular mechanism of wheat response to stripe rust fungus. Rong Liu, et al. Heliyon. 2022 Oct;8(10):e10951. PMC9589188, F9
Text mining of the figure suggests these Homo sapiens genes: EBF2, EBF1, NPR1

Caption: The DEGs expression enriched in ethylene (A), jasmonic acid (JA) (B) and salicylic acid (SA) (C) pathway, expression levels are indicated by the heatmap at 0h, 24h, 48h, 72h and 7d after CYR34 infection, estimated using log2 (fold change) for each transcript. Genes marked with green was down-regulated in CY12.
